Sulindac
Homo sapiens, Comparative Toxicogenomics Database, MeSH D013467

Sulindac results in increased expression of mRNA:
- ACP2, AIFM2, ANKRD11, ARGLU1, ARRDC3, ASNS, ATF3, ATF4, BBC3, BCAP29, C1orf52, CAVIN3, CDC42EP1, CNNM4, CSNK2A2, DPYS, ELAPOR2, ESS2, ETS1, FBXO42, FHL2, GADD45A, GDF15, GRB10, GTF2B, H4C15, INPP5E, ITGA2, JUND, KIF14, KLF5, LARP4, LDB1, LFNG, MAP4K3, MED15, MIIP, MTHFD2, NEU1, NFE2L1, NFIL3, NPC1, OSTF1, OTUD1, PCK2, PDLIM7, PKD1, PLEKHF1, PLXNA3, SIRT1, SLC16A6, SLC30A1, SLC38A2, SLC3A2, SLC7A1, SNX21, SNX25, SQSTM1, STC2, STXBP2, TBC1D10B, TBX3, TMEM127, TMEM39A, TPRA1, TRIM2, UGGT2, WDR3, XBP1, ZNF354A (PMID 11906190)
- ACACA, ACLY, ATF6, EIF2AK3, ERN1, FASN, MTTP (PMID 32535746)
- FTH1, GCNT1, HERPUD1, NQO1, TBK1, ZNF165 (PMID 11093808)
- CYP1A1, CYP1A2, CYP1B1, UGT1A1 (PMID 17985343)
- CDKN1A, LAD1, SERPINB1 (PMID 11507085)
- NDRG1, PML, RELA (PMID 16273229)
- DDIT3 (PMID 24136188)
- HSPA7 (PMID 10328874)
- MYC (PMID 12414619)
- SAT1 (PMID 14506281)
- TMPRSS2 (PMID 32808185)

Sulindac results in decreased expression of mRNA:
- AIF1L, AKT2, ATP2A1, AURKA, BIRC5, BRD4, CALM3, CCNB1, CCNJ, CDK3, CPNE1, CSNK2A1, EHMT2, ERCC5, GATD3, HLCS, HMMR, NDST2, ORC4, PCDH17, RNASE1, RNF26, SUMO3, SUN2, TMED9, TNS3, TRIT1, TSNAX, UNG (PMID 11906190)
- ANGPTL3, P4HB (PMID 32535746)
- BRCA1, CDK1 (PMID 16273229)
- BZW2, TM7SF3 (PMID 11093808)
- DCN, NAP1L1 (PMID 11507085)
- ACE2 (PMID 32808185)
- IL1B (PMID 10328874)
- NAT1 (PMID 11828994)

Sulindac results in decreased activity of protein:
- SLC22A1, SLC22A11, SLC22A2, SLC22A6, SLC22A7, SLC22A9 (PMID 12388633)
- AKR1C1, AKR1C2, AKR1C3 (PMID 19010312)
- CYP1A1, CYP1B1 (PMID 33814510)
- ILK, TCF4 (PMID 11593435)
- CDK2 (PMID 14566837)
- CDKN1A (PMID 15190207)
- DHRS11 (PMID 30926317)
- IKBKB (PMID 19526344)
- REN (PMID 2203262)
- SULT1E1 (PMID 17073578)

Sulindac results in decreased expression of protein:
- CCNA2, CCNE1, CDK6, E2F1, RB1 (PMID 16488075)
- CCND1, PTGS2 (PMID 11504793)
- CDK4, MYC (PMID 17292881)
- BAD (PMID 12566304)
- BCL2 (PMID 15793875)
- BCL2L1 (PMID 11062132)
- BIRC5 (PMID 14610217)
- CTNNB1 (PMID 18291362)
- HMOX1 (PMID 18636201)
- ICAM1 (PMID 18059344)
- STAT3 (PMID 17401459)

Sulindac results in increased expression of protein:
- ABCC1, ABCC3, GCLC (PMID 11820781)
- IL24, TP53 (PMID 15713900)
- ALOX15 (PMID 10904086)
- BAX (PMID 11062132)
- CDKN1A (PMID 17292881)
- GDF15 (PMID 15180942)
- PPARD (PMID 21400612)
- TGFB1 (PMID 11496082)
- TNFRSF10B (PMID 15572759)

Sulindac results in increased activity of protein:
- CASP9, PARP1 (PMID 15713900)
- NQO1, UGT1A1 (PMID 17985343)
- ALOX15 (PMID 10904086)
- CASP3 (PMID 12017300)
- CDKN1A (PMID 14566837)
- HSF1 (PMID 10328874)
- RELA (PMID 16159934)

Sulindac affects the localization of protein:
- AIFM1, DFFB, ENDOG (PMID 15946692)
- BAK1, BAX, TP53 (PMID 17136320)
- RELA (PMID 18059344)

Sulindac affects the expression of protein:
- CLU, GAL, GAP43, RET, TIMP1 (PMID 12388792)

Sulindac analog results in decreased expression of mRNA:
- CA9, HIF1A, LOX (PMID 18924134)

Sulindac results in decreased phosphorylation of protein:
- GSK3B (PMID 11593435)
- NFKBIA (PMID 11591705)
- STAT3 (PMID 11861373)

Sulindac results in decreased secretion of protein:
- APOB, APOC3 (PMID 32535746)

Sulindac affects the expression of mRNA:
- GCLC (PMID 15946948)
- HLA-B (PMID 25811541)

Sulindac results in increased phosphorylation of protein:
- MAPK1, MAPK3 (PMID 18636201)

Sulindac results in increased localization of protein:
- AHR (PMID 17985343)

Sulindac analog results in decreased phosphorylation of protein:
- AKT1 (PMID 18924134)

Sulindac affects the activity of protein:
- CYP4A11 (PMID 37499995)

Sulindac analog results in decreased expression of protein:
- HIF1A (PMID 18924134)

Sulindac analog results in decreased activity of protein:
- NFKB1 (PMID 18922898)

Sulindac results in decreased expression of protein modified form:
- STAT3 (PMID 17401459)

Sulindac results in increased susceptibility to protein:
- TNFSF10 (PMID 21171083)

Interactions in context:
- Acetylcysteine inhibits the reaction [Sulindac results in increased expression of ABCC1 protein] (PMID 11820781)
- Acetylcysteine inhibits the reaction [Sulindac results in increased expression of ABCC3 protein] (PMID 11820781)
- Sulindac analog binds to and results in decreased activity of AKR1B1 protein (PMID 25532697)
- Sulindac binds to and results in decreased activity of AKR1B1 protein (PMID 25532697)
- Sulindac analog binds to and results in decreased activity of AKR1B10 protein (PMID 25532697)
- Sulindac binds to and results in decreased activity of AKR1B10 protein (PMID 25532697)
- AKT1 protein affects the reaction [Sulindac analog results in decreased expression of HIF1A protein] (PMID 18924134)
- [AKT1 protein affects the reaction [Sulindac analog results in decreased expression of HIF1A protein]] which affects the susceptibility to Oxygen (PMID 18924134)
- [Sulindac results in increased expression of ALOX15 protein] which results in increased chemical synthesis of 13-hydroxy-9,11-octadecadienoic acid (PMID 11406566)
- Sulindac promotes the reaction [cobaltous chloride results in decreased expression of ALPL protein] (PMID 21882223)
- Sulindac promotes the reaction [Deferoxamine results in decreased expression of ALPL protein] (PMID 21882223)
- Sulindac inhibits the reaction [CDKN1A protein results in increased expression of APP mRNA] (PMID 15190207)
- Sulindac inhibits the reaction [EGF protein results in increased phosphorylation of BAD protein] (PMID 12566304)
- SB 203580 inhibits the reaction [Sulindac affects the localization of BAK1 protein] (PMID 17136320)
- BAX protein results in increased susceptibility to Sulindac (PMID 11062132)
- SB 203580 inhibits the reaction [Sulindac affects the localization of BAX protein] (PMID 17136320)
- [Sulindac results in increased abundance of Reactive Oxygen Species] which results in increased cleavage of BCL2 protein (PMID 17136320)
- Acetylcysteine inhibits the reaction [[Sulindac co-treated with Arsenic Trioxide] results in increased phosphorylation of BCL2L1 protein] (PMID 18281123)
- MAPK8 affects the reaction [[Sulindac co-treated with Arsenic Trioxide] results in increased phosphorylation of BCL2L1 protein] (PMID 18281123)
- pyrazolanthrone inhibits the reaction [[Sulindac co-treated with Arsenic Trioxide] results in increased phosphorylation of BCL2L1 protein] (PMID 18281123)
- [Sulindac co-treated with Arsenic Trioxide] results in increased phosphorylation of BCL2L1 protein (PMID 18281123)
- [Sulindac results in increased abundance of Reactive Oxygen Species] which results in decreased expression of BIRC2 protein (PMID 17136320)
- [Sulindac results in increased abundance of Reactive Oxygen Species] which results in decreased expression of BIRC3 protein (PMID 17136320)
- BIRC5 protein inhibits the reaction [Sulindac results in decreased expression of STAT3 protein] (PMID 17401459)
- BIRC5 protein inhibits the reaction [Sulindac results in decreased expression of STAT3 protein modified form] (PMID 17401459)
- [Sulindac co-treated with Arsenic Trioxide] results in decreased expression of BIRC5 protein (PMID 18281123)
- [Sulindac co-treated with Vorinostat] results in decreased expression of BIRC5 mRNA (PMID 18156316)
- [Sulindac co-treated with Vorinostat] results in decreased expression of BIRC5 protein (PMID 18156316)
- [Sulindac results in increased abundance of Reactive Oxygen Species] which results in decreased expression of BIRC5 protein (PMID 17136320)
- Acetylcysteine inhibits the reaction [[Sulindac co-treated with Arsenic Trioxide] results in increased activity of CASP3 protein] (PMID 18281123)
- pyrazolanthrone inhibits the reaction [[Sulindac co-treated with Arsenic Trioxide] results in increased activity of CASP3 protein] (PMID 18281123)
- [Sulindac co-treated with Arsenic Trioxide] results in increased activity of CASP3 protein (PMID 18281123)
- [Sulindac results in increased expression of IL24 protein] which results in increased expression of CASP3 protein (PMID 15713900)
- [Sulindac co-treated with TNFSF10 protein] results in increased activity of CASP8 protein (PMID 21171083)
- [Sulindac co-treated with Arsenic Trioxide] results in increased activity of CASP9 protein (PMID 18281123)
- [Sulindac results in increased expression of IL24 protein] which results in increased expression of CASP9 protein (PMID 15713900)
- Sulindac inhibits the reaction [IL1B protein results in increased expression of CCL5 mRNA] (PMID 16159934)
- Sulindac inhibits the reaction [TNF protein results in increased expression of CCL5 mRNA] (PMID 16159934)
- CTNNB1 protein affects the reaction [Sulindac results in decreased expression of CCND1 protein] (PMID 18291362)
- Sulindac inhibits the reaction [TNF protein results in increased expression of CCND1 protein] (PMID 15489888)
- Sulindac promotes the reaction [CDKN1A protein results in decreased activity of CDK2 protein] (PMID 14566837)
- CTNNB1 protein affects the reaction [Sulindac results in decreased expression of CDK4 protein] (PMID 18291362)
- CDKN1A protein promotes the reaction [Sulindac results in increased expression of and results in increased phosphorylation of MAPK8 protein] (PMID 17292881)
- CSK protein affects the reaction [Sulindac results in increased expression of CDKN1A protein] (PMID 18644992)
- [Sulindac co-treated with epigallocatechin gallate] results in increased expression of CDKN1A mRNA (PMID 12628509)
- Sulindac inhibits the reaction [CDKN1A protein results in increased expression of CTSB mRNA] (PMID 15190207)
- Sulindac inhibits the reaction [CDKN1A protein results in increased expression of GBA1 mRNA] (PMID 15190207)
- Sulindac inhibits the reaction [CDKN1A protein results in increased expression of GRN mRNA] (PMID 15190207)
- Sulindac inhibits the reaction [CDKN1A protein results in increased expression of IL32 mRNA] (PMID 15190207)
- Sulindac inhibits the reaction [CDKN1A protein results in increased expression of ITGB3 mRNA] (PMID 15190207)
- Sulindac inhibits the reaction [CDKN1A protein results in increased expression of LGALS3BP mRNA] (PMID 15190207)
- Sulindac inhibits the reaction [CDKN1A protein results in increased expression of LGALS3 mRNA] (PMID 15190207)
- Sulindac inhibits the reaction [CDKN1A protein results in increased expression of SAA1 mRNA] (PMID 15190207)
- Sulindac inhibits the reaction [CDKN1A protein results in increased expression of SHC1 mRNA] (PMID 15190207)
- Sulindac inhibits the reaction [CDKN1A protein results in increased expression of SOD2 mRNA] (PMID 15190207)
- Sulindac inhibits the reaction [CDKN1A protein results in increased expression of TGM2 mRNA] (PMID 15190207)
- Sulindac inhibits the reaction [TNF protein results in increased activity of CHUK protein] (PMID 15489888)
- CTNNB1 protein affects the reaction [Sulindac results in decreased expression of MYC protein] (PMID 18291362)
- Sulindac results in decreased activity of [LEF1 protein binds to CTNNB1 protein] (PMID 11751639)
- [Sulindac co-treated with epigallocatechin gallate] results in increased expression of DDIT3 mRNA (PMID 12628509)
- Sulindac inhibits the reaction [EGF protein results in increased phosphorylation of MAPK1 protein] (PMID 12566304)
- Sulindac inhibits the reaction [EGF protein results in increased phosphorylation of MAPK3 protein] (PMID 12566304)
- FMO3 gene polymorphism affects the metabolism of Sulindac (PMID 17050781)
- FMO3 gene polymorphism results in decreased metabolism of and results in increased susceptibility to Sulindac (PMID 15623613)
- FMO3 protein results in increased metabolism of Sulindac (PMID 15623613, 17050781)
- Acetylcysteine inhibits the reaction [Sulindac results in increased expression of GCLC protein] (PMID 11820781)
- [Arsenic Trioxide co-treated with Sulindac] results in increased phosphorylation of H2AX protein (PMID 18636201)
- 2-(2-amino-3-methoxyphenyl)-4H-1-benzopyran-4-one inhibits the reaction [Sulindac promotes the reaction [Arsenic Trioxide results in increased expression of HMOX1 protein]] (PMID 18636201)
- pyrazolanthrone inhibits the reaction [Sulindac promotes the reaction [Arsenic Trioxide results in increased expression of HMOX1 protein]] (PMID 18636201)
- SB 203580 inhibits the reaction [Sulindac promotes the reaction [Arsenic Trioxide results in increased expression of HMOX1 protein]] (PMID 18636201)
- Sulindac promotes the reaction [Arsenic Trioxide results in increased expression of HMOX1 protein] (PMID 18636201)
- [Sulindac co-treated with epigallocatechin gallate] results in decreased expression of IL1B mRNA (PMID 12628509)
- Sulindac inhibits the reaction [IL1B protein results in increased abundance of Hyaluronic Acid] (PMID 11318944)
- Sulindac promotes the reaction [IL24 protein results in increased phosphorylation of MAPK8 protein] (PMID 15713900)
- [Sulindac co-treated with epigallocatechin gallate] results in decreased expression of ITGB4 mRNA (PMID 12628509)
- KRAS protein affects the susceptibility to Sulindac (PMID 11751493)
- Arsenic Trioxide promotes the reaction [Sulindac results in increased phosphorylation of MAPK1 protein] (PMID 18636201)
- [Sulindac co-treated with Arsenic Trioxide] results in increased phosphorylation of MAPK1 protein (PMID 18281123)
- Sulindac promotes the reaction [Arsenic Trioxide results in increased phosphorylation of MAPK1 protein] (PMID 18636201)
- Arsenic Trioxide promotes the reaction [Sulindac results in increased phosphorylation of MAPK3 protein] (PMID 18636201)
- [Sulindac co-treated with Arsenic Trioxide] results in increased phosphorylation of MAPK3 protein (PMID 18281123)
- Sulindac promotes the reaction [Arsenic Trioxide results in increased phosphorylation of MAPK3 protein] (PMID 18636201)
- Sulindac results in increased expression of and results in increased phosphorylation of MAPK8 protein (PMID 17292881)
- Sulindac results in increased phosphorylation of and results in increased activity of MAPK8 protein (PMID 15713900)
- Acetylcysteine inhibits the reaction [Sulindac analog results in decreased activity of NFKB1 protein] (PMID 18922898)
- Sulindac inhibits the reaction [TNF protein results in increased activity of NFKB1 protein] (PMID 15489888)
- Sulindac inhibits the reaction [TNF protein results in increased activity of [NFKB1 protein binds to RELA protein]] (PMID 15489888)
- [Sulindac co-treated with Arsenic Trioxide] results in decreased phosphorylation of and results in decreased degradation of NFKBIA protein (PMID 18575716)
- [[Sulindac co-treated with Arsenic Trioxide] results in decreased phosphorylation of and results in decreased degradation of NFKBIA protein] which affects the localization of RELA protein (PMID 18575716)
- Sulindac inhibits the reaction [TNF protein results in increased degradation of NFKBIA protein] (PMID 15489888)
- Sulindac results in increased degradation of and results in decreased expression of NFKBIA protein (PMID 18059344)
- Acetylcysteine inhibits the reaction [[Sulindac co-treated with Arsenic Trioxide] results in increased cleavage of PARP1 protein] (PMID 18281123)
- pyrazolanthrone inhibits the reaction [[Sulindac co-treated with Arsenic Trioxide] results in increased cleavage of PARP1 protein] (PMID 18281123)
- [Sulindac co-treated with Arsenic Trioxide] results in increased cleavage of PARP1 protein (PMID 18281123)
- Sulindac promotes the reaction [Deferoxamine results in increased cleavage of PARP1 protein] (PMID 21882223)
- [Sulindac co-treated with epigallocatechin gallate] results in decreased expression of PLAT mRNA (PMID 12628509)
- [Sulindac co-treated with Deferoxamine] results in increased expression of PTGS2 protein (PMID 21882223)
- Sulindac inhibits the reaction [Mitomycin results in increased expression of PTGS2 protein] (PMID 15793875)
- Sulindac inhibits the reaction [TNF protein results in increased expression of PTGS2 protein] (PMID 15489888)
- Sulindac promotes the reaction [cobaltous chloride results in increased expression of PTGS2 protein] (PMID 21882223)
- Sulindac inhibits the reaction [Lipopolysaccharides results in increased expression of RELA protein] (PMID 10328874)
- Sulindac inhibits the reaction [TNF protein results in increased activity of RELA protein] (PMID 15489888)
- Sulindac inhibits the reaction [Furosemide results in increased expression of REN protein] (PMID 4028619)
- Sulindac results in increased phosphorylation of and results in decreased activity of SRC protein (PMID 18644992)
- TCF4 protein promotes the reaction [Sulindac results in increased susceptibility to TNFSF10 protein] (PMID 21171083)
- [Sulindac co-treated with epigallocatechin gallate] results in decreased expression of TIMP3 mRNA (PMID 12628509)
- Sulindac inhibits the reaction [Lipopolysaccharides results in increased expression of TNF protein] (PMID 10328874)
- SB 203580 inhibits the reaction [Sulindac affects the localization of TP53 protein] (PMID 17136320)
- [Sulindac results in increased abundance of Reactive Oxygen Species] which results in increased activity of TP53 protein (PMID 17136320)
- TXN1 results in increased susceptibility to Sulindac analog (PMID 18922898)
- UGT1A1 protein results in increased glucuronidation of Sulindac (PMID 15843492)
- UGT1A10 protein results in increased glucuronidation of Sulindac (PMID 15843492)
- UGT1A3 protein results in increased glucuronidation of Sulindac (PMID 15843492)
- UGT1A4 protein results in increased glucuronidation of Sulindac (PMID 15843492)
- UGT1A8 protein results in increased glucuronidation of Sulindac (PMID 15843492)
- UGT2B7 protein results in increased glucuronidation of Sulindac (PMID 15843492)
- [Sulindac results in increased abundance of Reactive Oxygen Species] which results in decreased expression of XIAP protein (PMID 17136320)

Effects on cell and tissue processes:
- [2-(4-morpholinyl)-8-phenyl-4H-1-benzopyran-4-one co-treated with Sulindac] results in increased apoptotic DNA fragmentation, in Pancreas, Cell Line, Tumor (PMID 12654560)
- Arsenic Trioxide promotes the reaction [Sulindac results in increased apoptotic DNA fragmentation], in Lung, Cell Line, Tumor (PMID 18636201)
- Sulindac promotes the reaction [Arsenic Trioxide results in increased apoptotic DNA fragmentation], in Lung, Cell Line, Tumor (PMID 18636201)
- Sulindac results in increased apoptotic DNA fragmentation, in Lung, Cell Line, Tumor (PMID 18636201)
- Sulindac results in increased apoptotic DNA fragmentation, in HT29 Cells (PMID 15946692)
- [2-(4-morpholinyl)-8-phenyl-4H-1-benzopyran-4-one co-treated with Sulindac] results in increased apoptotic process, in Pancreas, Cell Line, Tumor (PMID 12654560)
- Arsenic Trioxide promotes the reaction [Sulindac results in increased apoptotic process], in Lung, Cell Line, Tumor (PMID 18281123, 18636201)
- BCL2L1 inhibits the reaction [Arsenic Trioxide promotes the reaction [Sulindac results in increased apoptotic process]], in Lung, Cell Line, Tumor (PMID 18281123)
- BCL2L1 inhibits the reaction [Sulindac promotes the reaction [Arsenic Trioxide results in increased apoptotic process]], in Lung, Cell Line, Tumor (PMID 18281123)
- BCL2 protein inhibits the reaction [Sulindac results in increased apoptotic process], in Myeloid Cells, Cell Line, Tumor (PMID 17136320)
- BIRC5 protein inhibits the reaction [Sulindac results in increased apoptotic process], in Myeloid Cells, Cell Line, Tumor (PMID 17136320)
- geranylgeranyl pyrophosphate inhibits the reaction [Lovastatin promotes the reaction [Sulindac results in increased apoptotic process]], in Colon, Cell Line, Tumor (PMID 10500066)
- Lovastatin promotes the reaction [Sulindac results in increased apoptotic process], in Colon, Cell Line, Tumor (PMID 10500066)
- MAPK8 affects the reaction [Arsenic Trioxide promotes the reaction [Sulindac results in increased apoptotic process]], in Lung, Cell Line, Tumor (PMID 18281123)
- MAPK8 affects the reaction [Sulindac promotes the reaction [Arsenic Trioxide results in increased apoptotic process]], in Lung, Cell Line, Tumor (PMID 18281123)
- Mevalonic Acid inhibits the reaction [Lovastatin promotes the reaction [Sulindac results in increased apoptotic process]], in Colon, Cell Line, Tumor (PMID 10500066)
- pyrazolanthrone inhibits the reaction [Arsenic Trioxide promotes the reaction [Sulindac results in increased apoptotic process]], in Lung, Cell Line, Tumor (PMID 18636201)
- pyrazolanthrone inhibits the reaction [Sulindac promotes the reaction [Arsenic Trioxide results in increased apoptotic process]], in Lung, Cell Line, Tumor (PMID 18636201)
- SB 203580 inhibits the reaction [Arsenic Trioxide promotes the reaction [Sulindac results in increased apoptotic process]], in Lung, Cell Line, Tumor (PMID 18636201)
- SB 203580 inhibits the reaction [Sulindac promotes the reaction [Arsenic Trioxide results in increased apoptotic process]], in Lung, Cell Line, Tumor (PMID 18636201)
- SB 203580 inhibits the reaction [Sulindac results in increased apoptotic process], in Myeloid Cells, Cell Line, Tumor (PMID 17136320)
- [Sulindac co-treated with Arsenic Trioxide] results in increased apoptotic process, in Lung, Cell Line, Tumor (PMID 18281123)
- [Sulindac co-treated with IL24 protein] results in increased apoptotic process, in Lung, Cell Line, Tumor (PMID 15713900)
- Sulindac promotes the reaction [Arsenic Trioxide results in increased apoptotic process], in Lung, Cell Line, Tumor (PMID 18281123, 18636201)
- Sulindac promotes the reaction [Arsenic Trioxide results in increased apoptotic process], in HCT116 Cells (PMID 18575716)
- Sulindac promotes the reaction [epigallocatechin gallate results in increased apoptotic process], in Lung, Cell Line, Tumor (PMID 10518005)
- Sulindac promotes the reaction [TNF protein results in increased apoptotic process], in HeLa Cells (PMID 12627504)
- Sulindac promotes the reaction [TNF protein results in increased apoptotic process], in Stomach, Cell Line, Tumor (PMID 12627504)
- [Sulindac results in increased abundance of Reactive Oxygen Species] which results in increased apoptotic process, in Myeloid Cells, Cell Line, Tumor (PMID 17136320)
- Sulindac results in increased apoptotic process, in Lung, Cell Line, Tumor (PMID 18281123, 18636201)
- Sulindac results in increased apoptotic process, in Colon (PMID 11496082)
- Sulindac results in increased apoptotic process, in Hep G2 Cells (PMID 12017300)
- Sulindac results in increased apoptotic process, in HT29 Cells (PMID 12515128, 15946692)
- Sulindac results in increased apoptotic process, in HeLa Cells (PMID 16488075)
- Sulindac results in increased apoptotic process, in Myeloid Cells, Cell Line, Tumor (PMID 17136320)
- Sulindac results in increased apoptotic process, in Larynx, Epithelial Cells, Cell Line, Tumor (PMID 17401459)
- Sulindac results in increased apoptotic process, in Mammary Glands, Human, Cell Line, Tumor (PMID 19526344)
- Sulindac results in increased apoptotic process, in HCT116 Cells (PMID 17292881)
- Sulindac results in increased apoptotic process, in Colon, Cell Line, Tumor (PMID 10500066)
- [Sulindac results in increased susceptibility to TNFSF10 protein] which results in increased apoptotic process, in Cell Line, Tumor (PMID 21171083)
- TP53 protein promotes the reaction [Sulindac results in increased apoptotic process], in Myeloid Cells, Cell Line, Tumor (PMID 17136320)
- Sulindac affects ATP metabolic process, in Liver, Cell Line, Tumor (PMID 32535746)
- [Sulindac affects ATP metabolic process] which results in decreased abundance of Adenosine Triphosphate, in Liver, Cell Line, Tumor (PMID 32535746)
- [2-(4-morpholinyl)-8-phenyl-4H-1-benzopyran-4-one co-treated with Sulindac] results in decreased cell cycle, in Pancreas, Cell Line, Tumor (PMID 12654560)
- Sulindac affects cell cycle, in Pancreas, Cell Line, Tumor (PMID 11504793)
- Sulindac results in decreased cell cycle, in HeLa Cells (PMID 16488075)
- 2-(4-morpholinyl)-8-phenyl-4H-1-benzopyran-4-one promotes the reaction [Sulindac results in decreased cell population proliferation], in Pancreas, Cell Line, Tumor (PMID 12654560)
- BIRC5 protein inhibits the reaction [Sulindac results in decreased cell population proliferation], in Larynx, Epithelial Cells, Cell Line, Tumor (PMID 17401459)
- [Gemcitabine co-treated with Sulindac] results in decreased cell population proliferation, in Pancreas, Cell Line, Tumor (PMID 11504793)
- STAT3 protein inhibits the reaction [Sulindac results in decreased cell population proliferation], in Larynx, Epithelial Cells, Cell Line, Tumor (PMID 17401459)
- Sulindac analog results in decreased cell population proliferation, in Colon, Cell Line, Tumor (PMID 11844707)
- Sulindac analog results in decreased cell population proliferation, in Human Umbilical Vein Endothelial Cells (PMID 17351657)
- [Sulindac co-treated with IL24 protein] results in decreased cell population proliferation, in Lung, Cell Line, Tumor (PMID 15713900)
- Sulindac results in decreased cell population proliferation, in HeLa Cells (PMID 12490308)
- Sulindac results in decreased cell population proliferation, in KB Cells (PMID 12888902)
- Sulindac results in decreased cell population proliferation, in Tongue, Cell Line, Tumor (PMID 12888902)
- Sulindac results in decreased cell population proliferation, in Salivary Glands, Cell Line, Tumor (PMID 12888902)
- Sulindac results in decreased cell population proliferation, in Hep G2 Cells (PMID 12017300)
- Sulindac results in decreased cell population proliferation, in Larynx, Epithelial Cells, Cell Line, Tumor (PMID 17401459)
- Sulindac results in decreased cell population proliferation, in Pancreas, Cell Line, Tumor (PMID 12654560)
- Sulindac results in decreased cell population proliferation, in Colon, Cell Line, Tumor (PMID 11844707)
- Sulindac results in decreased cell population proliferation, in HCT116 Cells (PMID 17292881)
- Sulindac results in decreased cellular metabolic process, in Liver, Cell Line, Tumor (PMID 32535746)
- Sulindac affects lipid biosynthetic process, in Liver, Cell Line, Tumor (PMID 32535746)
- [Sulindac affects lipid biosynthetic process] which results in increased abundance of Lipids, in Liver, Cell Line, Tumor (PMID 32535746)
- [Sulindac results in decreased degradation of IL24 protein] which results in increased MAPK cascade, in Lung, Cell Line, Tumor (PMID 15713900)
- [Sulindac results in increased abundance of Reactive Oxygen Species] which results in increased MAPK cascade, in Myeloid Cells, Cell Line, Tumor (PMID 17136320)
- Sulindac results in increased MAPK cascade, in Mammary Glands, Human, Cell Line, Tumor (PMID 19526344)
- [Sulindac results in increased MAPK cascade] which results in increased activity of MAPK8 protein, in Mammary Glands, Human, Cell Line, Tumor (PMID 19526344)
- [[Polystyrenes results in increased abundance of Microplastics] which affects metabolic process] which results in increased abundance of Sulindac, in Liver, Epithelial Cells, Cell Line, Transformed (PMID 38065500)
- Sulindac results in increased neutral lipid biosynthetic process, in Liver, Cell Line, Tumor (PMID 32535746)
- Sulindac promotes the reaction [cobaltous chloride results in increased positive regulation of apoptotic process], in Osteoblasts, Cell Line, Tumor (PMID 21882223)
- Sulindac promotes the reaction [Deferoxamine results in increased positive regulation of apoptotic process], in Osteoblasts, Cell Line, Tumor (PMID 21882223)
- Sulindac results in decreased regulation of blood pressure, in Arteries (PMID 2203262)
- Acetylcysteine inhibits the reaction [Arsenic Trioxide promotes the reaction [Sulindac results in decreased regulation of mitochondrial membrane potential]], in Lung, Cell Line, Tumor (PMID 18281123)
- Acetylcysteine inhibits the reaction [Sulindac promotes the reaction [Arsenic Trioxide results in decreased regulation of mitochondrial membrane potential]], in Lung, Cell Line, Tumor (PMID 18281123)
- Arsenic Trioxide promotes the reaction [Sulindac results in decreased regulation of mitochondrial membrane potential], in Lung, Cell Line, Tumor (PMID 18281123)
- pyrazolanthrone inhibits the reaction [Arsenic Trioxide promotes the reaction [Sulindac results in decreased regulation of mitochondrial membrane potential]], in Lung, Cell Line, Tumor (PMID 18281123)
- pyrazolanthrone inhibits the reaction [Sulindac promotes the reaction [Arsenic Trioxide results in decreased regulation of mitochondrial membrane potential]], in Lung, Cell Line, Tumor (PMID 18281123)
- Sulindac promotes the reaction [Arsenic Trioxide results in decreased regulation of mitochondrial membrane potential], in Lung, Cell Line, Tumor (PMID 18281123)
- Sulindac results in decreased regulation of mitochondrial membrane potential, in Lung, Cell Line, Tumor (PMID 18281123)
- Sulindac inhibits the reaction [Furosemide results in increased renal sodium excretion], in Kidney (PMID 4028619)
- [Arsenic Trioxide co-treated with Sulindac] results in increased response to oxidative stress, in Lung, Cell Line, Tumor (PMID 18636201)
- Sulindac results in increased response to oxidative stress, in Myeloid Cells, Cell Line, Tumor (PMID 17136320)
